Organism: Bacteroides dorei DSM 17855
Source: RegPrecise 3
Regulator type: RNA regulatory element
Size: 18 genes in 8 operons
Method: comparative genomics reconstruction; positions are relative to the first gene's start codon

Regulated operons:
Operon btuB4-btuF1
  Element: ACCTTTGCATCAGAT... at -257 (score 84.2)
  btuB4 (BACDOR_02883): B12-regulated TonB-dependent outer membrane receptor
  btuF1 (BACDOR_02884): Vitamin B12 ABC transporter, B12-binding component BtuF1
Operon btuB4
  Element: ACCTTTGCGCCCGGT... at -259 (score 88.8)
  btuB4 (BACDOR_02868): B12-regulated TonB-dependent outer membrane receptor
Operon btuB5-cbiK
  Element: ATCTTTGCAACAGAA... at -330 (score 77)
  btuB5 (BACDOR_02869): Outer membrane vitamin B12 receptor BtuB
  cbiK (BACDOR_02870): Sirohydrochlorin cobaltochelatase CbiK (EC 4.99.1.3)
Operon nrdA-nrdB
  Element: ATCTTTGTTCCCGAA... at -274 (score 88.7)
  nrdA (BACDOR_02878): Ribonucleotide reductase of class Ia (aerobic), alpha subunit (EC 1.17.4.1)
  nrdB (BACDOR_02879): Ribonucleotide reductase of class Ia (aerobic), beta subunit (EC 1.17.4.1)
Operon nrdD2-nrdG2
  Element: TAACTTTGTCAGTAA... at -350 (score 94.3)
  nrdD2 (BACDOR_02872): Ribonucleotide reductase of class III (anaerobic), large subunit (EC 1.17.4.2)
  nrdG2 (BACDOR_02871): Ribonucleotide reductase of class III (anaerobic), activating protein (EC 1.97.1.4)
Operon nrdD-nrdG
  Element: CTTTGTAGCCGTCCG... at -214 (score 91)
  nrdD (BACDOR_00281): Ribonucleotide reductase of class III (anaerobic), large subunit (EC 1.17.4.2)
  nrdG (BACDOR_00280): Ribonucleotide reductase of class III (anaerobic), activating protein (EC 1.97.1.4)
Operon BT1483
  Element: TGTATCTTTGCGGTG... at 1780 (score 97.4)
  BT1483 (BACDOR_00736): two-component system sensor histidine kinase
Operon btuB1-BACDOR_03418-BACDOR_03417-btuF1-btuC1-btuD1
  Element: AACTATCTTTGCCAC... at -294 (score 84.9)
  btuB1 (BACDOR_03419): Outer membrane vitamin B12 receptor BtuB
  BACDOR_03418: Hypothetical protein
  BACDOR_03417: Predicted ATP-binding protein
  btuF1 (BACDOR_03416): Vitamin B12 ABC transporter, B12-binding component BtuF1
  btuC1 (BACDOR_03415): Vitamin B12 ABC transporter, permease component BtuC1
  btuD1 (BACDOR_03414): Putative vitamin B12 ABC transporter, ATP-binding protein

Regulon: Cobalamin regulon
Biological process: Cobalamin biosynthesis
Effector: Adenosylcobalamin
Regulator family: RF00174
Regulog: Cobalamin - Bacteroidaceae
